MNXR146302: D-ribose transport via ABC system

Reaction: D-ribose (MNXM1108051) [side 1] + H(+) (MNXM1) [side 1] + ADP (MNXM40333) [side 1] + phosphate (MNXM9) [side 1] = D-ribose (MNXM1108051) [side 2] + ATP (MNXM3) [side 1] + H2O (WATER) [side 1]
Mass and charge balanced. Transport between compartments.
Compounds:
- D-ribose (MNXM1108051; chebi:47013), C5H10O5, charge 0, SMILES OC[C@H]1OC(O)[C@H](O)[C@@H]1O
- H(+) (MNXM1; mnx:PROTON), H, charge 1, SMILES [H+]
- ADP (MNXM40333; chebi:456216), C10H12N5O10P2, charge -3, SMILES NC1=NC=NC2=C1N=CN2[C@@H]1O[C@H](COP(=O)([O-])OP(=O)([O-])[O-])[C@@H](O)[C@H]1O
- phosphate (MNXM9; chebi:43474), HO4P, charge -2, SMILES [H]OP(=O)([O-])[O-]
- ATP (MNXM3; chebi:30616), C10H12N5O13P3, charge -4, SMILES NC1=NC=NC2=C1N=CN2[C@@H]1O[C@H](COP(=O)([O-])OP(=O)([O-])OP(=O)([O-])[O-])[C@@H](O)[C@H]1O
- H2O (WATER; mnx:WATER), H2O, charge 0, SMILES [H]O[H]
EC numbers: 3.6.3.17 (Transferred entry: 7.5.2.8)

The same reaction in each source database:
- BiGG RIBabc (D-ribose transport via ABC system): ADP C10H12N5O10P2 [cytosol] + H+ [cytosol] + Phosphate [cytosol] + D-Ribose [cytosol] = ATP C10H12N5O13P3 [cytosol] + H2O H2O [cytosol] + D-Ribose [extracellular]
- BiGG RIBabcpp (D-ribose transport via ABC system (periplasm)): ADP C10H12N5O10P2 [cytosol] + H+ [cytosol] + Phosphate [cytosol] + D-Ribose [cytosol] = ATP C10H12N5O13P3 [cytosol] + H2O H2O [cytosol] + D-Ribose [periplasm]
- ModelSEED rxn05160 (monosaccharide-transporting ATPase; 3.6.3.17-RXN.ce.metaexp.CPD-10330_CPD-10330; ATP phosphohydrolase (monosaccharide-importing); D-Ribose ABC transport; D-ribose transport via ABC system): H2O [inside] + ATP [inside] + D-Ribose [outside] = ADP [inside] + Phosphate [inside] + H+ [inside] + D-Ribose [inside]
- ModelSEED rxn09227 (D-ribose transport via ABC system (periplasm); ATP phosphohydrolase (monosaccharide-importing); D-Ribose ABC transport; D-ribose transport via ABC system; RIBabcpp; monosaccharide-transporting ATPase): H2O [inside] + ATP [inside] + D-Ribose [outside] = ADP [inside] + Phosphate [inside] + H+ [inside] + D-Ribose [inside]
- VMH RIBabc: Water [cytosol] + ATP [cytosol] + D-ribose [extracellular] => h [cytosol] + ADP [cytosol] + hydrogenphosphate [cytosol] + D-ribose [cytosol]
- VMH RIBabcpp: Water [cytosol] + ATP [cytosol] + D-ribose [periplasm] => h [cytosol] + ADP [cytosol] + hydrogenphosphate [cytosol] + D-ribose [cytosol]
